Agkistrodon venoms
Rattus norvegicus, Comparative Toxicogenomics Database, MeSH C031442

Agkistrodon venoms results in increased expression of mRNA:
- Abcb11, Slc10a1, Slco1a1, Slco1a5 (PMID 15844712)
